MNXR121941: reaction in the MetaNetX namespace

Reaction: a [phospholipid]-cis-9,10-methyleneoctadecanoate (MNXM147945) + a reduced two electron carrier (MNXM36) + O2 (MNXM735438) = a [phospholipid]-sterculate (MNXM148748) + Acceptor (MNXM8975) + 2 H2O (WATER)
Not balanced or not checked.
Compounds:
- a [phospholipid]-cis-9,10-methyleneoctadecanoate (MNXM147945; metacycM:Lipid-dihydrosterculate), C19H35O*, charge 0, SMILES [*]C(=O)CCCCCCC[C@@H]1C[C@@H]1CCCCCCCC
- a reduced two electron carrier (MNXM36; metacycM:Donor-H2), H4*, charge 0, SMILES [H][*]([H])([H])[H]
- O2 (MNXM735438; chebi:15379), O2, charge 0, SMILES O=O
- a [phospholipid]-sterculate (MNXM148748; metacycM:Lipid-sterculate), C19H33O*, charge 0, SMILES [*]C(=O)CCCCCCCC1=C(CCCCCCCC)C1
- Acceptor (MNXM8975; keggC:C00028)
- H2O (WATER; mnx:WATER), H2O, charge 0, SMILES [H]O[H]
EC numbers: 1.14.19

The same reaction in each source database:
- MetaCyc RXN-7422: a [phospholipid]-cis-9,10-methyleneoctadecanoate + dioxygen + a reduced two electron carrier => a [phospholipid]-sterculate + 2 H2O + an oxidized electron carrier
- ModelSEED rxn41799: O2 + Donor-H2 + Lipid-dihydrosterculate = 2 H2O + Acceptor + Lipid-sterculate
